interleukin 2
KEGG ortholog K05429
Symbol: IL2

Pathways
* Cytokine-cytokine receptor interaction (map04060)
* Viral protein interaction with cytokine and cytokine receptor (map04061)
* PI3K-Akt signaling pathway (map04151)
* C-type lectin receptor signaling pathway (map04625)
* JAK-STAT signaling pathway (map04630)
* Th1 and Th2 cell differentiation (map04658)
* Th17 cell differentiation (map04659)
* T cell receptor signaling pathway (map04660)
* Intestinal immune network for IgA production (map04672)
* Type I diabetes mellitus (map04940)
* Yersinia infection (map05135)
* Chagas disease (map05142)
* Measles (map05162)
* Human T-cell leukemia virus 1 infection (map05166)
* Coronavirus disease - COVID-19 (map05171)
* Pathways in cancer (map05200)
* Autoimmune thyroid disease (map05320)
* Inflammatory bowel disease (map05321)
* Allograft rejection (map05330)
* Graft-versus-host disease (map05332)

Diseases
* Graft-versus-host disease (H00084)
* Type 1 diabetes mellitus (H00408)

Functional classification
* KEGG Orthology (KO) > Brite Hierarchies > Protein families: signaling and cellular processes > Cytokines and neuropeptides
* KEGG Orthology (KO) > Brite Hierarchies > Protein families: signaling and cellular processes > Glycosaminoglycan binding proteins
* Cytokines and neuropeptides > Cytokines > Interleukins
* Glycosaminoglycan binding proteins > Heparan sulfate / Heparin > Cytokines

Genes in model organisms
* Homo sapiens (human): IL2
* Mus musculus (house mouse): Il2
* Rattus norvegicus (rat): Il2

Cross-references
* GO: 0005134

References
* Maeda S et al. Cloning of interleukin 2 mRNAs from human tonsils. Biochem Biophys Res Commun 115:1040-7 (1983) PMID:6312994
